Relations of Homo sapiens JRK in Comparative Toxicogenomics Database, through Pathway Commons

JRK is affected by FR900359 [PMID 37730182]; N(alpha)-methyl-L-tryptophan [PMID 31054353]; acrolein [PMID 32699268, 32845096]; acrylamide [PMID 32763439]; alpha-pinene [PMID 32699268]; aristolochic acid A [PMID 33212167]; avobenzone [PMID 31016361]; benzo[a]pyrene diol epoxide I [PMID 20018196]; caffeine [PMID 35688186]; cisplatin [PMID 27392435, 27594783]; dicrotophos [PMID 28302478]; doxorubicin [PMID 29803840]; hydroquinone [PMID 31256213]; leflunomide [PMID 28988120]; methyl methanesulfonate [PMID 23649840]; ozone [PMID 32699268, 32845096]; sodium dodecyl sulfate [PMID 31734321]; trichostatin A [PMID 28542535]; urethane [PMID 28818685]; valproic acid [PMID 29154799]; volatile organic compound [PMID 32699268].